Pathway figure: dsRNA-induced immunity targets plasmodesmata and is suppressed by viral movement proteins
Paper: dsRNA-induced immunity targets plasmodesmata and is suppressed by viral movement proteins. Caiping Huang, et al. Plant Cell. 2023 Oct;35(10):3845-3869. PMC10533371, F10

Caption: Virus infection facilitated by virus-encoded effector proteins. A and B) Suppression of PTI by MP. A) Perception of dsRNA produced in cortical ER-associated VRCs at the PM by an unknown membrane-associated or intracellular PRR and the SERK1 coreceptor (with potential contribution by one or more other coreceptors) triggers a signaling pathway leading to callose deposition and PD closure. dsRNA produced during infection in the VRC may require secretion into the apoplasm (1) to allow perception at the PM. Externally applied poly(I:C) may be perceived from the apoplasm (2) or secreted upon initial uptake by the cells (3). Viral dsRNA as well as poly(I:C) may also be sensed by an intracellular cytoplasmic PRR, or by an internalized SERK–PRR complex, as shown in the figure in endosomes, shown as a gray vesicle. B) MP suppresses dsRNA-triggered callose deposition and allows intercellular spread of the viral ribonucleoprotein complex (vRNP). The MP may inhibit dsRNA sensing by the intracellular dsRNA receptor or internalized SERK-PRR complex (1), interact with intracellular PTI signaling (2) or modify the activity of callose synthesizing or degrading enzymes at PD (3). The MP may also be secreted to inhibit dsRNA perception at the PM (4). C) dsRNA triggers PTI and antiviral RNA silencing and both responses are suppressed by viral effector proteins to support virus propagation. Whereas MP acts in cells at the virus front to facilitate virus movement by blocking a dsRNA-induced callose defense response at PD, the VSR blocks dsRNA-induced antiviral RNA silencing in the center of infection sites to support virus replication and production of virus progeny. A local infection site of TMV encoding MP fused to GFP (TMV-MP:GFP, 7 dpi) in N. benthamiana is shown. Scale bar, 1 mm.
